verlukast
Homo sapiens, Comparative Toxicogenomics Database, MeSH C059141

Verlukast results in decreased activity of protein:
- ABCB1, SLCO1B1 (PMID 16316932)
- ABCB11 (PMID 20829430)
- ABCC1 (PMID 15041478)
- ABCC2 (PMID 15451006)
- ABCC4 (PMID 16004972)

Interactions in context:
- verlukast inhibits the reaction [ABCA8 protein results in increased uptake of estradiol-17 beta-glucuronide] (PMID 12379217)
- verlukast inhibits the reaction [ABCB11 protein results in increased transport of Taurocholic Acid] (PMID 24014644)
- [verlukast affects the activity of ABCC1 protein] which results in increased abundance of fluorexon (PMID 18204840)
- [verlukast binds to and results in decreased activity of ABCC1 protein] inhibits the reaction [15-deoxy-delta(12,14)-prostaglandin J2 results in increased expression of GCLC protein] (PMID 21728338)
- verlukast inhibits the reaction [ABCC1 protein affects the export of fluorexon] (PMID 16004972)
- verlukast inhibits the reaction [ABCC1 protein affects the transport of Bilirubin] (PMID 15245331)
- verlukast inhibits the reaction [ABCC1 protein affects the transport of S-(2,4-dinitrophenyl)glutathione] (PMID 16004972)
- verlukast inhibits the reaction [ABCC1 protein mutant form results in increased transport of estradiol-17 beta-glucuronide] (PMID 18336795)
- verlukast inhibits the reaction [ABCC1 protein results in decreased susceptibility to Antimony Potassium Tartrate] (PMID 10025956)
- verlukast inhibits the reaction [ABCC1 protein results in decreased susceptibility to Arsenic Trioxide] (PMID 11331074)
- verlukast inhibits the reaction [ABCC1 protein results in decreased susceptibility to Doxorubicin] (PMID 15180633, 25058526)
- verlukast inhibits the reaction [ABCC1 protein results in decreased susceptibility to Etoposide] (PMID 15180633, 16156793)
- verlukast inhibits the reaction [ABCC1 protein results in decreased susceptibility to Mercuric Chloride] (PMID 10685512)
- verlukast inhibits the reaction [ABCC1 protein results in decreased susceptibility to sodium arsenate] (PMID 10685512)
- verlukast inhibits the reaction [ABCC1 protein results in decreased susceptibility to Vincristine] (PMID 15180633)
- verlukast inhibits the reaction [ABCC1 protein results in decreased uptake of and results in decreased susceptibility to Arsenic Trioxide] (PMID 23052202)
- verlukast inhibits the reaction [ABCC1 protein results in increased export of 2',7'-bis-(carboxypropyl)-5(6)-carboxyfluorescein] (PMID 16101123)
- verlukast inhibits the reaction [ABCC1 protein results in increased export of Daunorubicin] (PMID 35972551)
- verlukast inhibits the reaction [ABCC1 protein results in increased export of fluorexon] (PMID 16156793)
- verlukast inhibits the reaction [ABCC1 protein results in increased export of Methylmercury Compounds] (PMID 32915249)
- verlukast inhibits the reaction [ABCC1 protein results in increased secretion of Antimony Potassium Tartrate] (PMID 10025956)
- verlukast inhibits the reaction [ABCC1 protein results in increased transport of calcein AM] (PMID 19647055)
- verlukast inhibits the reaction [ABCC1 protein results in increased transport of estradiol-17 beta-glucuronide] (PMID 18336795)
- verlukast inhibits the reaction [ABCC1 protein results in increased transport of zearalenol] (PMID 19647055)
- verlukast inhibits the reaction [ABCC1 protein results in increased transport of Zearalenone] (PMID 19647055)
- verlukast inhibits the reaction [Prostaglandins E results in increased activity of ABCC1 protein] (PMID 16004972)
- verlukast inhibits the reaction [Quercetin results in increased activity of ABCC1 protein] (PMID 16004972)
- [verlukast results in decreased activity of ABCC1 protein] which results in decreased export of calcein AM (PMID 34896433)
- [verlukast results in decreased activity of ABCC1 protein] which results in decreased export of Daunorubicin (PMID 34896433)
- [verlukast results in decreased activity of ABCC1 protein] which results in increased susceptibility to Arsenic Trioxide (PMID 18633430)
- verlukast inhibits the reaction [ABCC2 protein results in increased export of calcein AM] (PMID 19952419)
- verlukast inhibits the reaction [ABCC2 protein results in increased export of Paclitaxel] (PMID 19952419)
- verlukast inhibits the reaction [ABCC2 protein results in increased export of Saquinavir] (PMID 19952419)
- verlukast inhibits the reaction [ABCC2 protein results in increased transport of calcein AM] (PMID 19647055)
- verlukast inhibits the reaction [ABCC2 protein results in increased transport of Leukotriene C4] (PMID 27676153)
- verlukast inhibits the reaction [ABCC2 protein results in increased transport of zearalenol] (PMID 19647055)
- verlukast inhibits the reaction [ABCC2 protein results in increased transport of Zearalenone] (PMID 19647055)
- verlukast inhibits the reaction [[Adenosine Triphosphate co-treated with ABCC2 protein] results in increased uptake of estradiol-17 beta-glucuronide] (PMID 32003934)
- verlukast inhibits the reaction [Bucladesine results in increased activity of ABCC2 protein] (PMID 29052767)
- [verlukast results in decreased activity of ABCC2 protein] which results in decreased export of Topotecan (PMID 20457140)
- [verlukast results in decreased activity of ABCC2 protein] which results in decreased transport of benzoylaconine (PMID 23200901)
- [verlukast results in decreased activity of ABCC2 protein] which results in decreased transport of benzoylhypaconine (PMID 23200901)
- [verlukast results in decreased activity of ABCC2 protein] which results in decreased transport of benzoylmesaconine (PMID 23200901)
- [verlukast results in decreased activity of ABCC2 protein] which results in decreased transport of hypaconitine (PMID 23200901)
- [verlukast results in decreased activity of ABCC2 protein] which results in decreased transport of mesaconitine (PMID 23200901)
- [verlukast results in decreased activity of ABCC2 protein] which results in increased uptake of Vinblastine (PMID 25844889)
- verlukast inhibits the reaction [ABCC3 protein results in increased transport of calcein AM] (PMID 19647055)
- verlukast inhibits the reaction [ABCC3 protein results in increased transport of Leukotriene C4] (PMID 27676153)
- verlukast inhibits the reaction [ABCC3 protein results in increased transport of zearalenol] (PMID 19647055)
- verlukast inhibits the reaction [ABCC4 protein affects the export of 2',7'-bis(carboxyethyl)-5(6)-carboxyfluorescein] (PMID 16004972)
- verlukast inhibits the reaction [ABCC4 protein results in decreased susceptibility to Thioguanine] (PMID 16156793)
- verlukast inhibits the reaction [Prostaglandins E results in increased activity of ABCC4 protein] (PMID 16004972)
- verlukast inhibits the reaction [Quercetin results in increased activity of ABCC4 protein] (PMID 16004972)
- verlukast inhibits the reaction [ABCC5 protein results in increased export of 2',7'-bis(carboxyethyl)-5(6)-carboxyfluorescein] (PMID 16156793)
- verlukast inhibits the reaction [ABCG2 protein results in increased transport of bisbenzimide ethoxide trihydrochloride] (PMID 12869632)
- verlukast binds to and results in decreased activity of AR protein (PMID 25752796)
- verlukast promotes the reaction [benzyl isothiocyanate results in increased activity of and results in increased cleavage of CASP3 protein] (PMID 33880814)
- verlukast promotes the reaction [Arsenic Trioxide results in decreased activity of CYP1A1 protein] (PMID 12490585)
- alpha-pentyl-3-(2-quinolinylmethoxy)benzenemethanol inhibits the reaction [verlukast binds to and results in decreased activity of CYSLTR1 protein] (PMID 14718577)
- verlukast binds to and results in decreased activity of CYSLTR1 protein (PMID 10851239, 11432448, 12629151)
- verlukast inhibits the reaction [Leukotriene D4 binds to and results in increased activity of CYSLTR1 protein] (PMID 10391245, 14718577)
- verlukast inhibits the reaction [[Leukotriene D4 binds to and results in increased activity of CYSLTR1 protein] which results in increased abundance of Calcium] (PMID 8014876)
- verlukast inhibits the reaction [Leukotriene D4 binds to CYSLTR1 protein] (PMID 8384568)
- verlukast binds to and results in decreased activity of CYSLTR2 protein (PMID 10851239)
- verlukast inhibits the reaction [Leukotriene D4 binds to CYSLTR2 protein] (PMID 10851239)
- verlukast binds to and results in decreased activity of ESR1 protein (PMID 25752796)
- verlukast binds to and results in decreased activity of ESR2 protein (PMID 25752796)
- verlukast promotes the reaction [FASL protein results in decreased abundance of Glutathione] (PMID 17724027)
- verlukast inhibits the reaction [GSTP1 protein results in decreased susceptibility to Etoposide] (PMID 15999103)
- verlukast promotes the reaction [benzyl isothiocyanate results in increased phosphorylation of MAPK1 protein] (PMID 33880814)
- verlukast promotes the reaction [benzyl isothiocyanate results in increased phosphorylation of MAPK3 protein] (PMID 33880814)
- verlukast inhibits the reaction [SLC22A8 protein results in increased uptake of Enalaprilat] (PMID 33007874)
- verlukast inhibits the reaction [UGT1A1 protein results in increased glucuronidation of anhydroicaritin] (PMID 30237061)

Effects on cell and tissue processes:
- verlukast results in decreased ABC-type transporter activity, in Liver, Epithelial Cells, Cell Line, Transformed (PMID 38065500)
- verlukast promotes the reaction [benzyl isothiocyanate results in increased apoptotic process], in HCT116 Cells (PMID 33880814)
- verlukast promotes the reaction [FASL protein results in increased apoptotic process], in Jurkat Cells (PMID 17724027)
- [verlukast results in increased susceptibility to Arsenic Trioxide] which results in increased cell death, in Brain, Neuroglia, Cell Line, Tumor (PMID 28458011)
- verlukast promotes the reaction [methylmercury glutathione analog results in decreased cell population proliferation], in Neurons, Cell Line, Tumor (PMID 25271560)
- verlukast promotes the reaction [benzyl isothiocyanate results in decreased cellular metabolic process], in HCT116 Cells (PMID 33880814)
- verlukast promotes the reaction [Doxorubicin results in decreased cellular metabolic process], in A549 Cells (PMID 35478211)
- verlukast promotes the reaction [Ethanol results in decreased cellular metabolic process], in A549 Cells (PMID 35478211)
- verlukast promotes the reaction [Hydrogen Peroxide results in decreased cellular metabolic process], in A549 Cells (PMID 35478211)
- verlukast promotes the reaction [methylone results in decreased cellular metabolic process], in Neurons, Cell Line, Tumor (PMID 33609514)
- verlukast promotes the reaction [pentedrone results in decreased cellular metabolic process], in Neurons, Cell Line, Tumor (PMID 33609514)
- verlukast results in increased cellular response to arsenic-containing substance, in Brain, Neuroglia, Cell Line, Tumor (PMID 28458011)
- verlukast affects doxorubicin transport, in Trophoblasts, Cell Line, Tumor (PMID 20020937)
- [verlukast affects doxorubicin transport] which results in decreased export of and affects the localization of Doxorubicin, in Trophoblasts, Cell Line, Tumor (PMID 20020937)
- verlukast results in increased import across plasma membrane, in Madin Darby Canine Kidney Cells (PMID 25844889)
- verlukast affects import into cell, in MCF-7 Cells (PMID 38101600)
- verlukast affects import into cell, in Neuroglia, Cell Line, Tumor (PMID 38101600)
- [verlukast affects import into cell] which results in increased uptake of Probenecid analog, in MCF-7 Cells (PMID 38101600)
- [verlukast affects import into cell] which results in increased uptake of Probenecid analog, in Neuroglia, Cell Line, Tumor (PMID 38101600)
- verlukast affects negative regulation of toxin transport, in Caco-2 Cells (PMID 23562926)
- verlukast promotes the reaction [sodium arsenite affects positive regulation of apoptotic process], in Skin, Cell Line, Tumor (PMID 18328521)
- verlukast promotes the reaction [Cisplatin results in increased positive regulation of cell death], in Kidney Tubules, Epithelial Cells, Cell Line (PMID 25841332)
- verlukast inhibits the reaction [Floxacillin results in increased protein modification process], in Liver, Hepatocytes, Cells, Cultured (PMID 36782357)
- verlukast promotes the reaction [[Doxorubicin affects reactive oxygen species metabolic process] which results in increased abundance of Reactive Oxygen Species], in A549 Cells, Intracellular Space (PMID 35478211)
- verlukast promotes the reaction [[Ethanol affects reactive oxygen species metabolic process] which results in increased abundance of Reactive Oxygen Species], in A549 Cells, Intracellular Space (PMID 35478211)
- verlukast promotes the reaction [[Hydrogen Peroxide affects reactive oxygen species metabolic process] which results in increased abundance of Reactive Oxygen Species], in A549 Cells, Intracellular Space (PMID 35478211)
- verlukast promotes the reaction [[titanium dioxide affects reactive oxygen species metabolic process] which results in increased abundance of Reactive Oxygen Species], in A549 Cells (PMID 33766574)
- verlukast promotes the reaction [[titanium dioxide affects reactive oxygen species metabolic process] which results in increased abundance of Reactive Oxygen Species], in HeLa Cells (PMID 33766574)
- [verlukast results in increased susceptibility to Arsenic] which results in increased reactive oxygen species metabolic process, in Liver, Epithelial Cells, Cell Line, Transformed (PMID 38065500)
- [[verlukast results in increased susceptibility to Arsenic] which results in increased reactive oxygen species metabolic process] which results in increased abundance of Reactive Oxygen Species, in Liver, Epithelial Cells, Cell Line, Transformed (PMID 38065500)
- [verlukast results in decreased activity of ABCC2 protein] which affects regulation of toxin transport, in Caco-2 Cells (PMID 23200901)
- verlukast results in increased response to sodium arsenite, in Skin, Cell Line, Tumor (PMID 18328521)
- verlukast results in decreased xenobiotic export from cell, in Kidney Tubules, Epithelial Cells, Cell Line (PMID 25841332)
- verlukast results in decreased xenobiotic export from cell, in Madin Darby Canine Kidney Cells (PMID 25844889)
- verlukast results in decreased xenobiotic export from cell, in Brain, Neuroglia, Cell Line, Tumor (PMID 28458011)
- [verlukast results in decreased xenobiotic export from cell] which results in decreased export of Arsenic, in Brain, Neuroglia, Cell Line, Tumor (PMID 28458011)
- [verlukast results in decreased xenobiotic export from cell] which results in decreased export of bisbenzimide ethoxide trihydrochloride, in Kidney Tubules, Epithelial Cells, Cell Line (PMID 25841332)
- [verlukast results in decreased xenobiotic export from cell] which results in decreased export of Doxorubicin, in Kidney Tubules, Epithelial Cells, Cell Line (PMID 25841332)
- [verlukast results in decreased xenobiotic export from cell] which results in increased susceptibility to Cisplatin, in Kidney Tubules, Epithelial Cells, Cell Line (PMID 25841332)
- verlukast results in decreased xenobiotic transmembrane transport, in HEK293 Cells, Cell-Free System (PMID 15897250)
- [verlukast results in decreased xenobiotic transmembrane transport] which results in decreased export of Fluorodeoxyuridylate, in HEK293 Cells, Cell-Free System (PMID 15897250)
- verlukast results in decreased xenobiotic transport, in Cell Line, Tumor (PMID 23052202)
